Module M41: glycerol metabolic process
Escherichia coli str. K-12 substr. MG1655, Abasy Atlas

Enriched processes: glycerol metabolic process (GO:0006071, q = 6.1e-09); glycerol-3-phosphate metabolic process (GO:0006072, q = 3.1e-06); glycerol transport (GO:0015793, q = 3.6e-04); glycerol catabolic process (GO:0019563, q = 6.1e-09); glycerol-3-phosphate catabolic process (GO:0046168, q = 4.6e-02)
Method: natural decomposition of the regulatory network into locally independent modules

Genes:
- glpA: anaerobic glycerol-3-phosphate dehydrogenase subunit A
- glpB: anaerobic glycerol-3-phosphate dehydrogenase subunit B
- glpC: anaerobic glycerol-3-phosphate dehydrogenase subunit C
- glpD: GlpD
- glpF: GlpF
- glpK: GlpK
- glpQ: GlpQ
- glpR: GlpR DNA-binding transcriptional repressor
- glpT: glycerol-3-phosphate:phosphate antiporter
- glpX: fructose 1,6-bisphosphatase II
